MNXR142994: Glycogen, structure 4 (glycogenin-1,6-{2[1,4-Glc], [1,4-Glc]}) exchange

Reaction: Glycogen, structure 4 (glycogenin-1,6-{2[1,4-Glc], [1,4-Glc]}) [side 1] = Glycogen, structure 4 (glycogenin-1,6-{2[1,4-Glc], [1,4-Glc]}) [side 2]
Mass and charge balanced. Transport between compartments.
Compounds:
- Glycogen, structure 4 (glycogenin-1,6-{2[1,4-Glc], [1,4-Glc]}) (MNXM11716; biggM:glygn4)

The same reaction in each source database:
- BiGG EX_glygn4_e (Glycogen, structure 4 (glycogenin-1,6-{2[1,4-Glc], [1,4-Glc]}) exchange): Glycogen, structure 4 (glycogenin-1,6-{2[1,4-Glc], [1,4-Glc]}) [model boundary] = Glycogen, structure 4 (glycogenin-1,6-{2[1,4-Glc], [1,4-Glc]}) [extracellular]
